Pathway figure: Model for calpain 2 involvement in invadopodia dynamics
Paper: Calpain 2 and PTP1B function in a novel pathway with Src to regulate invadopodia dynamics and breast cancer cell invasion. Christa L. Cortesio, et al. J Cell Biol. 2008 Mar 10;180(5):957-971. PMC2265405, F10

Caption: Model for calpain 2 involvement in invadopodia dynamics. Integrin engagement and/or EGF receptor activation enhances calpain activity. Calpain cleaves PTP1B, resulting in enhanced phosphatase activity. PTP1B removes the inhibitory phosphate from Y529 of Src, thereby activating Src kinase activity and initiating invadopodia formation. Calpain 2 also functions downstream of Src kinase activity by regulating the disassembly of cortactin from invadopodia.
